IL-1 signaling pathway (through p38 cascade) ( IL-1 signaling pathway (through p38 cascade) )

Organism: Homo sapiens
Source: INOH (Pathway Commons 12) IEV_0000232

Evidence (PubMed): 12217523, 12620219

Sub-pathways:
- p38 cascade ( IL-1 signaling pathway (through p38 cascade) )
- p38 cascade ( IL-1 signaling pathway (through p38 cascade) )

Steps in order:

Reaction 1: Binding
IL-1 [extrinsic component of external side of plasma membrane] + IL-1R (IL-1RI:IL-1RAcP) [integral component of plasma membrane] -> IL-1:IL-1R [plasma membrane]
Where:
  IL-1: any of IL1A, IL1B
  IL-1R (IL-1RI:IL-1RAcP) = complex of IL-1RI, IL-1R AcP
  IL-1RI: any of IL1R1
  IL-1R AcP: any of IL1RAP
  IL-1:IL-1R = complex of IL-1R (IL-1RI:IL-1RAcP), IL-1
Evidence (PubMed): 10854325
Next: step 2, step 4

Reaction 2: Binding
MyD88 [cytosol] + IL-1:IL-1R [plasma membrane] -> IL-1:IL-1R (IL-1RI:IL-1RAcP):MyD88 {form 2} [plasma membrane]
Where:
  MyD88: any of MYD88
  IL-1:IL-1R (IL-1RI:IL-1RAcP):MyD88 {form 2} = complex of IL-1:IL-1R, MyD88 dimer, MyD88 dimer
  MyD88 dimer = complex of MyD88, MyD88
Evidence (PubMed): 12893815, 12620219, 10854325
Next: step 3

Reaction 3: Binding
IL-1:IL-1R (IL-1RI:IL-1RAcP):MyD88 {form 2} [plasma membrane] + IRAK-4 [cytosol] -> IL-1:IL-1R (IL-1RI:IL-1RAcP):MyD88 {form 1} [plasma membrane]
Where:
  IRAK-4: any of IRAK4
  IL-1:IL-1R (IL-1RI:IL-1RAcP):MyD88 {form 1} = complex of MyD88 dimer, MyD88 dimer, IRAK-4, IL-1:IL-1R
Evidence (PubMed): 12217523, 12893815, 12620219
Next: step 5

Reaction 4: Binding
IL-1:IL-1R [plasma membrane] + Tollip:IRAK-1 [cytosol] -> IL-1:IL-1R (IL-1RI:IL-1RAcP):Tollip:IRAK-1 [plasma membrane]
Where:
  Tollip:IRAK-1 = complex of Tollip, IRAK-1
  Tollip: any of TOLLIP
  IRAK-1: any of IRAK1
  IL-1:IL-1R (IL-1RI:IL-1RAcP):Tollip:IRAK-1 = complex of IL-1:IL-1R, IRAK-1, Tollip
Evidence (PubMed): 10854325, 12893815, 12620219
Next: step 5

Reaction 5: Binding
IL-1:IL-1R (IL-1RI:IL-1RAcP):Tollip:IRAK-1 + IL-1:IL-1R (IL-1RI:IL-1RAcP):MyD88 {form 1} -> IL-1:IL-1R (IL-1RI:IL-1RAcP):MyD88:IRAK-4:IRAK-1:Tollip {form 2}
Takes place in: plasma membrane
Where:
  IL-1:IL-1R (IL-1RI:IL-1RAcP):MyD88:IRAK-4:IRAK-1:Tollip {form 2} = complex of IL-1:IL-1R, IRAK-4, IRAK-1, MyD88 dimer, MyD88 dimer, Tollip
Evidence (PubMed): 12217523, 12893815, 12620219
Next: step 6

Reaction 6: Phosphorylation
IRAK-1 + IRAK-1 -> IRAK-1_p {phosphorylated} + IRAK-1_p {phosphorylated}
Takes place in: extrinsic component of cytoplasmic side of plasma membrane
Catalysed by: IRAK-4
Where:
  IRAK-1_p: any of IRAK1
Evidence (PubMed): 12217523, 12893815, 12620219
Next: step 7

Reaction 7: Binding
TRAF6 [cytosol] + IL-1:IL-1R (IL-1RI:IL-1RAcP):MyD88:IRAK-4:IRAK-1_p:Tollip {form 1} [plasma membrane] + IL-1:IL-1R (IL-1RI:IL-1RAcP):MyD88:IRAK-4:IRAK-1_p:Tollip {form 1} [plasma membrane] -> IL-1:IL-1R (IL-1RI:IL-1RAcP):MyD88:IRAK-4:IRAK-1_p:Tollip:TRAF6 [plasma membrane] + IL-1:IL-1R (IL-1RI:IL-1RAcP):MyD88:IRAK-4:IRAK-1_p:Tollip:TRAF6 [plasma membrane]
Where:
  TRAF6: any of TRAF6
  IL-1:IL-1R (IL-1RI:IL-1RAcP):MyD88:IRAK-4:IRAK-1_p:Tollip {form 1} = complex of IRAK-1_p {phosphorylated}, IL-1:IL-1R, MyD88 dimer, Tollip, IRAK-4
  IL-1:IL-1R (IL-1RI:IL-1RAcP):MyD88:IRAK-4:IRAK-1_p:Tollip:TRAF6 = complex of MyD88 dimer, IRAK-1_p {phosphorylated}, IRAK-4, TRAF6, Tollip, IL-1:IL-1R
Evidence (PubMed): 12242293, 12893815, 12620219
Next: step 8

Reaction 8: Dissociation
IL-1:IL-1R (IL-1RI:IL-1RAcP):MyD88:IRAK-4:IRAK-1_p:Tollip:TRAF6 [plasma membrane] + IL-1:IL-1R (IL-1RI:IL-1RAcP):MyD88:IRAK-4:IRAK-1_p:Tollip:TRAF6 [plasma membrane] -> TRAF6:IRAK-1_p {form 2} [extrinsic component of cytoplasmic side of plasma membrane] + IL-1:IL-1R (IL-1RI:IL-1RAcP):MyD88:IRAK-4:Tollip [plasma membrane] + IL-1:IL-1R (IL-1RI:IL-1RAcP):MyD88:IRAK-4:Tollip [plasma membrane]
Where:
  TRAF6:IRAK-1_p {form 2} = complex of TRAF6, IRAK-1_p {phosphorylated}, IRAK-1_p {phosphorylated}
  IL-1:IL-1R (IL-1RI:IL-1RAcP):MyD88:IRAK-4:Tollip = complex of IL-1:IL-1R, IRAK-4, MyD88 dimer, Tollip
Evidence (PubMed): 12242293, 12620219, 12893815
Next: step 9

Reaction 9: Binding
TRAF6:IRAK-1_p {form 2} + TAK1:TAB1:TAB2 complex -> TRAF6:IRAK-1_p:TAK1:TAB1:TAB2 complex {form 3}
Takes place in: extrinsic component of cytoplasmic side of plasma membrane
Where:
  TAK1:TAB1:TAB2 complex = complex of TAK1, TAB1, TAB2
  TAK1: family of Homo sapiens MAP3K7; Caenorhabditis elegans mom-4
  TAB1: any of TAB1
  TAB2: any of TAB2
  TRAF6:IRAK-1_p:TAK1:TAB1:TAB2 complex {form 3} = complex of IRAK-1_p {phosphorylated}, TAB1, TAB2, TAK1, TRAF6, IRAK-1_p {phosphorylated}
Evidence (PubMed): 12242293, 12620219, 12893815
Next: step 10

Reaction 10: Phosphorylation
TAK1 + TAB2 -> TAK1_p {phosphorylated} + TAB2_p {phosphorylated}
Takes place in: extrinsic component of cytoplasmic side of plasma membrane
Where:
  TAK1_p: family of Homo sapiens MAP3K7; Caenorhabditis elegans mom-4
  TAB2_p: any of TAB2
Evidence (PubMed): 12242293, 12893815, 12620219
Next: step 11

Reaction 11: Dissociation
TRAF6:IRAK-1_p:TAK1:TAB1:TAB2 complex {form 2} -> TRAF6:TAK1:TAB1:TAB2 complex + IRAK-1_p {phosphorylated}
Takes place in: extrinsic component of cytoplasmic side of plasma membrane
Where:
  TRAF6:IRAK-1_p:TAK1:TAB1:TAB2 complex {form 2} = complex of IRAK-1_p {phosphorylated}, TAB2_p {phosphorylated}, TRAF6, TAB1, TAK1_p {phosphorylated}
  TRAF6:TAK1:TAB1:TAB2 complex = complex of TAB2_p {phosphorylated}, TRAF6, TAK1_p {phosphorylated}, TAB1
Evidence (PubMed): 12893815, 12242293, 12620219
Next: step 12, step 16

Reaction 12: Translocation
TRAF6:TAK1:TAB1:TAB2 complex [extrinsic component of cytoplasmic side of plasma membrane] -> TRAF6:TAK1:TAB1:TAB2 complex [cytosol]
Evidence (PubMed): 12242293, 12893815, 12620219
Next: step 13

Reaction 13: Binding
TRAF6:TAK1:TAB1:TAB2 complex + E2 Ubiquitin ligase (Ubc13:Uev1A) -> TRAF6:TAK1:TAB1:TAB2 :E2 Ubiquitin ligase (Ubc13:Uev1A) {form 1}
Takes place in: cytosol
Where:
  E2 Ubiquitin ligase (Ubc13:Uev1A) = complex of Uev1A, Ubc13
  Uev1A: any of UBE2V1
  Ubc13: any of UBE2N
  TRAF6:TAK1:TAB1:TAB2 :E2 Ubiquitin ligase (Ubc13:Uev1A) {form 1} = complex of TAB1, TAB2_p {phosphorylated}, TAK1_p {phosphorylated}, TRAF6:E2 Ubiquitin ligase (Ubc13:Uev1A) {form 2}, TRAF6:E2 Ubiquitin ligase (Ubc13:Uev1A) {form 2}
  TRAF6:E2 Ubiquitin ligase (Ubc13:Uev1A) {form 2} = complex of TRAF6, Uev1A, Ubc13
Evidence (PubMed): 12217523, 12620219, 12893815
Next: step 14

Reaction 14: Ubiquitination
TRAF6 + TRAF6 -> TRAF6_Ub {ubiquitinated}
Takes place in: cytosol
Catalysed by: TRAF6:E2 Ubiquitin ligase (Ubc13:Uev1A) {form 2}
Where:
  TRAF6_Ub: any of TRAF6
Evidence (PubMed): 11460167, 12217523, 12893815, 12620219
Next: step 15

Reaction 15: Molecular interaction
TAK1_p {phosphorylated} -> TAK1_p_act {phosphorylated}
Takes place in: cytosol
Regulated by: TRAF6_Ub {ubiquitinated}
Where:
  TAK1_p_act: family of Homo sapiens MAP3K7; Caenorhabditis elegans mom-4
Evidence (PubMed): 12217523, 11460167, 12620219, 12893815

Reaction 16: Ubiquitination reaction
IRAK-1_p {phosphorylated} -> IRAK-1_p_ub {ubiquitinated, phosphorylated}
Takes place in: extrinsic component of cytoplasmic side of plasma membrane
Where:
  IRAK-1_p_ub: any of IRAK1
Evidence (PubMed): 10373513, 12893815, 12620219
Next: step 17

Reaction 17: Proteasome degradation
IRAK-1_p_ub {ubiquitinated, phosphorylated} -> (degraded)
Takes place in: extrinsic component of cytoplasmic side of plasma membrane
Catalysed by: 26S proteasome
Evidence (PubMed): 12893815, 9261174, 12620219

Members (sub-pathways included) (29): ATF2, IL1A, IL1B, IL1R1, IL1RAP, IRAK1, IRAK4, MAP2K1, MAP2K2, MAP2K3, MAP2K4, MAP2K5, MAP2K6, MAP2K7, MAP3K7, MAPK10, MAPK11, MAPK12, MAPK13, MAPK14, MAPK8, MAPK9, MYD88, TAB1, TAB2, TOLLIP, TRAF6, UBE2N, UBE2V1
Caenorhabditis elegans genes: mom-4